Caption: The inhibition of ROS by zinc reduces glucose toxicity. Zinc stimulates metallothionein transcription. Metallothionein itself has antioxidant effects. Zinc provides protection against immune-mediated free radical attack by protecting sulfhydryl (SH) groups against oxidation and participation in the inhibition of the free radical production in the Haber Weiss cycle by competing with transition metals. Zinc contributes to SH stabilization by protecting proteins from oxidation. It has also been shown to reduce directly .O2 and .OH- radicals, H2O2, and xanthine oxidase levels, thereby improving mitochondrial function. Decreasing these radicals decreases lipid peroxidation. Zinc also stimulates PDX-1 insulin promoter activity, and inhibits xanthine oxidase activity, thereby reducing lipid peroxidation. +: stimulation of pathway. -: inhibition of pathway.
Paper: Zinc and Zinc Transporter Regulation in Pancreatic Islets and the Potential Role of Zinc in Islet Transplantation. Mariea D. Bosco, et al. Rev Diabet Stud. 2010 Winter;7(4):263-274. PMC3143541, F1
Pathway figure: Zinc and Zinc Transporter Regulation in Pancreatic Islets and the Potential Role of Zinc in Islet Transplantation
